Curated chemical-gene interactions, Comparative Toxicogenomics Database
Organism: Homo sapiens

The compound results in decreased activity of protein:
- NOS2 (PMID 11076874)

Interactions in context:
- AIFM1 protein inhibits the reaction [the compound results in decreased reduction of Glutathione] (PMID 15316071)
- AIFM1 protein promotes the reaction [the compound results in decreased reduction of Adenine Nucleotides] (PMID 15316071)
- [the compound results in increased abundance of Nitric Oxide] inhibits the reaction [N-caproylsphingosine promotes the reaction [CASP3 protein results in increased cleavage of PARP1 protein]] (PMID 10811113)
- [the compound results in increased abundance of Nitric Oxide] inhibits the reaction [N-caproylsphingosine results in increased activity of CASP3 protein] (PMID 10811113)
- [the compound results in increased abundance of Nitric Oxide] inhibits the reaction [Etoposide results in increased activity of FASLG promoter] (PMID 10811113)
- [the compound results in increased abundance of Nitric Oxide] inhibits the reaction [N-caproylsphingosine results in increased activity of FASLG promoter] (PMID 10811113)
- the compound promotes the reaction [FGF2 protein results in increased expression of TP53 protein] (PMID 16351512)

Effects on cell and tissue processes:
- [the compound results in increased abundance of Nitric Oxide] inhibits the reaction [Etoposide results in increased apoptotic DNA fragmentation], in Jurkat Cells (PMID 10811113)
- [the compound results in increased abundance of Nitric Oxide] inhibits the reaction [N-caproylsphingosine results in increased apoptotic DNA fragmentation], in Jurkat Cells (PMID 10811113)
- Glucose inhibits the reaction [[the compound results in increased abundance of Nitric Oxide] inhibits the reaction [Camptothecin results in increased apoptotic process]], in Jurkat Cells (PMID 10222263)
- Glucose inhibits the reaction [[the compound results in increased abundance of Nitric Oxide] inhibits the reaction [Cycloheximide results in increased apoptotic process]], in Jurkat Cells (PMID 10222263)
- Glucose inhibits the reaction [[the compound results in increased abundance of Nitric Oxide] inhibits the reaction [Dactinomycin results in increased apoptotic process]], in Jurkat Cells (PMID 10222263)
- Glucose inhibits the reaction [[the compound results in increased abundance of Nitric Oxide] inhibits the reaction [FAS protein results in increased apoptotic process]], in Jurkat Cells (PMID 10222263)
- Glucose inhibits the reaction [[the compound results in increased abundance of Nitric Oxide] inhibits the reaction [Staurosporine results in increased apoptotic process]], in Jurkat Cells (PMID 10222263)
- Melatonin inhibits the reaction [the compound results in increased apoptotic process], in Sympathetic Nervous System, Cell Line, Tumor (PMID 18078454)
- [Melatonin promotes the reaction [YWHAB protein binds to BAD protein]] inhibits the reaction [the compound results in increased apoptotic process], in Sympathetic Nervous System, Cell Line, Tumor (PMID 18078454)
- the compound inhibits the reaction [6-anilino-5,8-quinolinedione results in increased apoptotic process], in Human Umbilical Vein Endothelial Cells (PMID 9738946)
- the compound inhibits the reaction [FAS protein affects apoptotic process], in T-Lymphocyte Subsets, Cells, Cultured (PMID 9287328)
- the compound results in decreased apoptotic process, in T-Lymphocyte Subsets, Cells, Cultured (PMID 9287328)
- [the compound results in increased abundance of Nitric Oxide] inhibits the reaction [Camptothecin results in increased apoptotic process], in Jurkat Cells (PMID 10222263)
- [the compound results in increased abundance of Nitric Oxide] inhibits the reaction [Cycloheximide results in increased apoptotic process], in Jurkat Cells (PMID 10222263)
- [the compound results in increased abundance of Nitric Oxide] inhibits the reaction [Dactinomycin results in increased apoptotic process], in Jurkat Cells (PMID 10222263)
- [the compound results in increased abundance of Nitric Oxide] inhibits the reaction [Etoposide results in increased apoptotic process], in Jurkat Cells (PMID 10811113)
- [the compound results in increased abundance of Nitric Oxide] inhibits the reaction [FAS protein results in increased apoptotic process], in Jurkat Cells (PMID 10222263)
- [the compound results in increased abundance of Nitric Oxide] inhibits the reaction [N-caproylsphingosine results in increased apoptotic process], in Jurkat Cells (PMID 10811113)
- [the compound results in increased abundance of Nitric Oxide] inhibits the reaction [Staurosporine results in increased apoptotic process], in Jurkat Cells (PMID 10222263)
- [the compound results in increased abundance of Nitric Oxide] which results in increased apoptotic process, in Human Umbilical Vein Endothelial Cells (PMID 9738946)
- the compound results in increased apoptotic process, in Sympathetic Nervous System, Cell Line, Tumor (PMID 18078454)
- SOD2 inhibits the reaction [the compound results in increased apoptotic process], in Cell Line, Adrenal Medulla, Chromaffin Cells (PMID 9425011)

Compound: S-Nitroso-N-Acetylpenicillamine (MeSH D026423)
